Metalloprotease PmbA (pmbA, b4235, UniProt P0AFK0)

Organism: Escherichia coli K-12 MG1655
EC: 3.4.-.-
General function: proteolysis
Specific function: Metalloprotease involved in CcdA degradation. Suppresses the inhibitory activity of the carbon storage regulator (CsrA).

Gene Ontology
Function: cytoplasm; metallopeptidase activity; proteolysis